Organism: Sulfurisphaera tokodaii (strain DSM 16993 / JCM 10545 / NBRC 100140 / 7) (Sulfolobus tokodaii)

Member: Pyridoxal 5'-phosphate synthase subunit PdxS, gene pdxS (STK_14410), UniProt Q971B3, EC 4.3.3.6
  aldehydo-D-ribose 5-phosphate + D-glyceraldehyde 3-phosphate + L-glutamine = pyridoxal 5'-phosphate + L-glutamate + phosphate + 3 H2O + H(+) [RHEA:31507]
  Evidence for the pathway: by sequence model
Member: Pyridoxal 5'-phosphate synthase subunit PdxT, gene pdxT (STK_14420), UniProt Q971B2, EC 4.3.3.6, 3.5.1.2
  aldehydo-D-ribose 5-phosphate + D-glyceraldehyde 3-phosphate + L-glutamine = pyridoxal 5'-phosphate + L-glutamate + phosphate + 3 H2O + H(+) [RHEA:31507]
  L-glutamine + H2O = L-glutamate + NH4(+) [RHEA:15889]
  Function: Catalyzes the hydrolysis of glutamine to glutamate and ammonia as part of the biosynthesis of pyridoxal 5'-phosphate. The resulting ammonia molecule is channeled to the active site of PdxS.
  Evidence for the pathway: by sequence model

Pathway: pyridoxal 5'-phosphate biosynthesis (cofactor biosynthesis) in Sulfurisphaera tokodaii (strain DSM 16993 / JCM 10545 / NBRC 100140 / 7) (Sulfolobus tokodaii).
